Causal activity model. Organism: Mus musculus.

1. nuclear receptor activity, enabled by Ahr [PMID 33436590]
   input: Slc46a3 [PMID 33436590]
   occurs in: nucleus (part of hepatocyte) [PMID 33436590]
   part of: cellular response to 2,3,7,8-tetrachlorodibenzodioxine [PMID 33436590]
   small-molecule activator (+): 2,3,7,8-tetrachlorodibenzodioxine (located in cytoplasm)
   indirectly positively regulates (+) step 2 (Slc46a3 copper ion transmembrane transporter activity) [PMID 33436590]

2. copper ion transmembrane transporter activity, enabled by Slc46a3 [PMID 33436590]
   occurs in: lysosomal membrane (part of hepatocyte) [PMID 33436590]
   part of: cellular response to 2,3,7,8-tetrachlorodibenzodioxine [PMID 33436590]
Other statements:
- cytoplasm

Gene products: Ahr, Slc46a3

Model: Regulation of SLC46A3 by AHR in response to 2,3,7,8-tetrachlorodibenzodioxine
I was logged as Patrick when I did this model, I don't know how I was logged as him.